PM2.5, component cause of severe metabolically abnormal obesity: An in silico, observational and analytical study
PM2.5, component cause of severe metabolically abnormal obesity: An in silico, observational and analytical study. Sagrario Lobato, et al. Heliyon. 2024 Apr 15;10(7):e28936. PMC11004224, F5

KEGG network diagram of the PPAR signaling pathwayWhite boxes: biological pathway maps. Green boxes: genes or genetic products. Circles: molecules. Solid line arrows: direct relationship or molecular interaction. Dashed line arrows: indirect relationship or unknown reaction. Green boxes + arrows + circles + arrows = gene expression relationship. In red are the genes participating in the FAT-PM2.5-CEJUS signature in this pathway. (For interpretation of the references to colour in this figure legend, the reader is referred to the Web version of this article.)

Possible Homo sapiens genes, matched automatically to the figure's text: PLTP, LPL, MMP1, ILK, UBC
